Pathway figure: PPAR signaling pathway upregulated in LCMUFA group compared to control (FDR < 0.01) and olive oil group (FDR < 0.01)
Paper: Long-chain monounsaturated fatty acid-rich fish oil attenuates the development of atherosclerosis in mouse models. Zhi-Hong Yang, et al. Mol Nutr Food Res. ;60(10):2208-2218. PMC5056854, F5
Possible Homo sapiens genes, matched automatically to the figure's text: PLTP, LPL, MMP1, ILK, UBC

Caption: PPAR signaling pathway upregulated in LCMUFA group compared to control (FDR < 0.01) and olive oil group (FDR < 0.01). LDLR-KO mice were fed a Western diet supplemented with 2% olive oil, LCMUFA, or not (control) for 12 weeks. The nodes represented genes in the pathway. For each node, left panel: gene expression log2(Fold Change) of LCMUFA vs. control; right panel: gene expression log2(Fold Change) of LCMUFA vs. olive oil group (n = 4). Red and green colors of panels in each node indicated up- or down-regulated genes, respectively, by LCMUFA consumption. †: Upregulated genes of interest verified by qPCR.
